A drug

## Properties
- Formula: C12H22O11
- Exact mass: 342.1162
- Mol weight: 342.30

## Efficacy
- Antihyperammonemic, Laxative

## Class
- Gastrointestinal agent
- DG01770  Laxative

The drug described above: Lactulose (JP19/USP/INN)
KEGG drug D00352
Also called: Cephulac (TN); Chronulac (TN)

## Products
- CONSTULOSE (A-S Medication Solutions), ENULOSE (Actavis Pharma), CONSTULOSE (Actavis Pharma), LACTULOSE (Atlantic Biologicals Corps), LACTULOSE (Cardinal Health), LACTULOSE (Cardinal Health), LACTULOSE (Chartwell RX), KRISTALOSE (Cumberland Pharmaceuticals), LACTULOSE (Foxland Pharmaceuticals), LACTULOSE (Fresenius Kabi Austria GmbH), LACTULOSE (Hi-Tech Pharmacal), LACTULOSE (Hi-Tech Pharmacal), LACTULOSE (Lannett Company), LACTULOSE (Lannett Company), GENERLAC (Morton Grove Pharmaceuticals), LACTULOSE (Morton Grove Pharmaceuticals), LACTULOSE (NuCare Pharmaceuticals), LACTULOSE (Pharmaceutical Associates), LACTULOSE (Pharmaceutical Associates), LACTULOSE (Quality Care Products), LACTULOSE (Quality Care Products), LACTULOSE (Torrent Pharmaceuticals Limited), LACTULOSE (VistaPharm), LACTULOSE SOLUTION (TriRx Huntsville Pharmaceutical Services), LACTULOSE SOLUTION (TriRx Huntsville Pharmaceutical Services)

## Classification
- Anatomical Therapeutic Chemical (ATC) classification > A ALIMENTARY TRACT AND METABOLISM > A06 DRUGS FOR CONSTIPATION > A06A DRUGS FOR CONSTIPATION > A06AD Osmotically acting laxatives > A06AD11 Lactulose
- USP drug classification > Gastrointestinal Agents > Anti-constipation Agents > Lactulose
- Therapeutic category of drugs in Japan > 2  Agents affecting individual organs > 23  Digestive organ agents > 235  Purgatives, clysters > 2359  Others
- Therapeutic category of drugs in Japan > 3  Agents affecting metabolism > 39  Other agents affecting metabolism > 399  Miscellaneous > 3999  Others
- Drug groups > Gastrointestinal agent > DG01770  Laxative
- Drug classes > Gastrointestinal agent > DG01770  Laxative
- Drugs listed in the Japanese Pharmacopoeia > Chemicals

## Comment
- Non-digestible disaccharide
- synthetic
- Same as: C07064
- Therapeutic category: 2359 3999
- ATC code: A06AD11
- Product: D00352<JP/US>

## Cross-references
- CAS: 4618-18-2
- PubChem: 7847418
- ChEBI: 6359
- PDB-CCD: W9T[PDBj]
- LigandBox: D00352
- J-GLOBAL: J208.671I J86.091C
